Reaction: N,N-Dimethyl-1,4-phenylenediamine + Benzyloxycarbonyl-Gln-Gly-Gly <-> NH3 + Protein N5-alkylglutamine (SABIO-RK)
MetaNetX Reaction: MNXR132978

Cavia porcellus: protein-glutamine gamma-glutamyltransferase (EC 2.3.2.13), Q7M0F8. Source: Tissue transglutaminase acylation: Proposed role of conserved active site Tyr and Trp residues revealed by molecular modeling of peptide substrate binding (PMID 15010546).
  - Benzyloxycarbonyl-Gln-Gly-Gly + N,N-Dimethyl-1,4-phenylenediamine => NH3 + Protein N5-alkylglutamine; tissue liver; rate law Ping Pong (modified); pH 7, 37 °C; concentration(Benzyloxycarbonyl-Gln-Gly-Gly) 0.00188 to 0.047 M, Km(Benzyloxycarbonyl-Gln-Gly-Gly) 0.0094 ± 0.0005 M, kcat/Km(Benzyloxycarbonyl-Gln-Gly-Gly) 183.3 M^-1 s^-1, kcat 1.7 s^-1